sodium molybdate(VI)
Mus musculus, Comparative Toxicogenomics Database, MeSH C024687

Sodium molybdate(VI) results in increased activity of protein:
- Ahr (PMID 8079350)
